MTMR7 (Homo sapiens): relations recorded in Comparative Toxicogenomics Database
Pathway Commons computed the links between genes from records about chemicals. Many just mean that two genes share a chemical or a treatment in the cited papers.

MTMR7 is affected by 2,3,7,8-tetrachlorodibenzodioxine [PMID 19684285]; 4,4'-sulfonyldiphenol [PMID 31601247]; Aflatoxin B2 alpha [PMID 30157460]; CGP 52608 [PMID 28238834]; aflatoxin B1 [PMID 30157460]; all-trans-retinoic acid [PMID 33167477]; atrazine [PMID 22378314]; benzo[a]pyrene [PMID 27901495]; bisphenol A [PMID 31601247]; cycloheximide [PMID 19684285]; fulvestrant [PMID 31601247]; methotrexate [PMID 17400583, 24449571]; trichostatin A [PMID 28542535].
MTMR7 is in a complex with RORA.